Ascidiacyclamide
KEGG compound C15738

Properties
* Formula: C36H52N8O6S2
* Exact mass: 756.3451
* Mol weight: 756.9781
* Organism: Symbiont of L.patella

Cross-references
* CAS: 86701-12-4
* PubChem: 47205064
* ChEBI: 80067
* NIKKAJI: J342.438C
